(Gal)3 (GlcNAc)6 (LFuc)4 (Man)3
KEGG glycan G02664

## Properties
Mass: 2794.6
Composition: (Gal)3 (GlcNAc)6 (LFuc)4 (Man)3

## Cross-references
CCSD
GlyTouCan: G46991EQ
JCGGDB: JCGG-STR009649
